beta-lapachone
Mus musculus, Comparative Toxicogenomics Database, MeSH C014638

Beta-lapachone results in increased expression of mRNA:
- Hmox1, Nqo1 (PMID 37867446)

Interactions in context:
- beta-lapachone inhibits the reaction [Doxorubicin results in decreased activity of CAT protein] (PMID 37867446)
- beta-lapachone inhibits the reaction [Doxorubicin results in increased expression of GPT protein] (PMID 37867446)
- beta-lapachone inhibits the reaction [Doxorubicin results in increased expression of IL1B mRNA] (PMID 37867446)
- beta-lapachone inhibits the reaction [Doxorubicin results in increased expression of IL6 mRNA] (PMID 37867446)
- beta-lapachone inhibits the reaction [Doxorubicin results in decreased expression of NR1H4 protein] (PMID 37867446)
- beta-lapachone inhibits the reaction [Doxorubicin results in decreased expression of SIRT1 protein] (PMID 37867446)
- beta-lapachone inhibits the reaction [Doxorubicin results in increased expression of TNF mRNA] (PMID 37867446)

Effects on cell and tissue processes:
- 5-methoxy-1,2-dimethyl-3-((4-nitrophenoxy)methyl)indole-4,7-dione inhibits the reaction [beta-lapachone affects cell redox homeostasis], in Skin, Cell Line, Tumor (PMID 25448047)
- beta-lapachone affects cell redox homeostasis, in Skin, Cell Line, Tumor (PMID 25448047)
- Rotenone inhibits the reaction [beta-lapachone affects cell redox homeostasis], in Skin, Cell Line, Tumor (PMID 25448047)
- beta-lapachone inhibits the reaction [[Doxorubicin affects glutathione metabolic process] which results in decreased abundance of Glutathione], in Liver (PMID 37867446)
- beta-lapachone inhibits the reaction [Doxorubicin results in increased leukocyte migration involved in inflammatory response], in Liver (PMID 37867446)
- beta-lapachone inhibits the reaction [[Doxorubicin results in increased lipid oxidation] which results in increased abundance of Malondialdehyde], in Liver (PMID 37867446)
- beta-lapachone inhibits the reaction [Doxorubicin results in increased necrotic cell death], in Liver (PMID 37867446)
